Organism: Homo sapiens
Location: Cell membrane; Multi-pass membrane protein
General function: Involved in iron ion transmembrane transporter activity
Specific function: May be involved in iron export from duodenal epithelial cell and also in transfer of iron between maternal and fetal circulation. Mediates iron efflux in the presence of a ferroxidase (hephaestin and/or ceruloplasmin)
Domains: FPN1 (PF06963)

Associated metabolites:
Fe2+

Gene Ontology:
Component: membrane part; intrinsic to membrane; cell part; integral to membrane
Function: ion transmembrane transporter activity; transmembrane transporter activity; substrate-specific transmembrane transporter activity; cation transmembrane transporter activity; inorganic cation transmembrane transporter activity; di-, tri-valent inorganic cation transmembrane transporter activity; iron ion transmembrane transporter activity; transporter activity
Process: transition metal ion transport; iron ion transport; transport; metal ion transport; cation transport; ion transport; establishment of localization

References:
PMID 15489334, PMID 17924679, PMID 11230166, PMID 10747949, PMID 10882071, PMID 10693807, PMID 15338274, PMID 11518736, PMID 11431687, PMID 12091366, PMID 12091367, PMID 12123233, PMID 12406098, PMID 12730114, PMID 14636642, PMID 12865285, PMID 12857562, PMID 12873829, PMID 14757427, PMID 15466004, PMID 16351644

Protein: Solute carrier family 40 member 1 (gene SLC40A1, UniProt Q9NP59, HMDBP02321, locus 2q32); also called Ferroportin-1, Iron-regulated transporter 1